Relations of Homo sapiens HSD3B7 in Recon X, through Pathway Commons
The pairs below are inferred automatically from reactions and complexes. Any citations are for those, not for the pair itself.

HSD3B7 catalyses a step that follows the step catalysed by CYP7A1 [PMID 2384150, 9802883, 10588945, 11067870, 12093894, 12543708 and 2 more].
HSD3B7 catalyses a step that precedes the step catalysed by BAAT [PMID 12679481]; CYP8B1 [PMID 1400444, 10051404, 11067870, 12679481].
HSD3B7 controls consumption of (S)-3-hydroxytetradecanoyl-CoA [PMID 1550553, 1651711, 7150615, 8188243, 8687463, 9553139 and 2 more]; 20-hydroxycholesterol.
HSD3B7 controls production of 3-oxotetradecanoyl-CoA [PMID 1550553, 1651711, 7150615, 8188243, 8687463, 9553139 and 2 more]; 7alpha-hydroxycholest-4-en-3-one [PMID 11067870, 12679481].